N-Succinyl-L-glutamate (cpd03525) in ModelSEED biochemistry

formula C9H10NO7, charge -3, mass 244.0; SMILES O=C([O-])CCC(=O)N[C@@H](CCC(=O)[O-])C(=O)[O-]; InChIKey JCNBNOQGFSXOML-YFKPBYRVSA-K

Synonyms: (2S)-2-(3-Carboxypropanoylamino)pentanedioic acid; N-(3-carboxylatopropanoyl)-L-glutamate; N2-Succinyl-L-glutamate; N2-succinylglutamate; N2-succinylglutamatic acid; N2-succinylglutamic acid

KEGG C05931; MetaCyc N2-SUCCINYLGLUTAMATE; ChEBI 58763; BiGG sucglu

Formed in:
- H2O + NAD + N-Succinyl-L-glutamate 5-semialdehyde => NADH + 2 H+ + N-Succinyl-L-glutamate (rxn03422, EC 1.2.1.-, 1.2.1.71)
- NAD + N-Succinyl-L-glutamate 5-semialdehyde => NADH + N-Succinyl-L-glutamate (rxn31080)
Consumed in:
- H2O + N-Succinyl-L-glutamate <=> L-Glutamate + Succinate (rxn00291, EC 3.5.1.96)